MNXR102455: Aminophospholipid translocase (pe1819Z1819Z), extracellular

Reaction: H(+) (MNXM1) [side 1] + ADP (MNXM40333) [side 1] + Phosphatidylethanolamine (18:1(9Z)/18:1(9Z)) (MNXM737426) [side 2] + phosphate (MNXM9) [side 1] = ATP (MNXM3) [side 1] + Phosphatidylethanolamine (18:1(9Z)/18:1(9Z)) (MNXM737426) [side 1] + H2O (WATER) [side 1]
Mass and charge balanced. Transport between compartments.

The same reaction in each source database:
- BiGG PE1819Z1819Zt (Aminophospholipid translocase (pe1819Z1819Z), extracellular): ADP C10H12N5O10P2 [cytosol] + H+ [cytosol] + Phosphate [cytosol] + Phosphatidylethanolamine (18:1(9Z)/18:1(9Z)) [extracellular] = ATP C10H12N5O13P3 [cytosol] + H2O H2O [cytosol] + Phosphatidylethanolamine (18:1(9Z)/18:1(9Z)) [cytosol]
